Acrolein (part 6 of 29)
Homo sapiens, Comparative Toxicogenomics Database, MeSH D000171

- [Acrolein co-treated with methacrylaldehyde co-treated with alpha-pinene co-treated with Ozone] results in increased expression of CLDN12 mRNA (PMID 32699268)
- [Air Pollutants results in increased abundance of [Acrolein co-treated with methacrylaldehyde co-treated with alpha-pinene co-treated with Ozone]] which results in increased expression of CLDN12 mRNA (PMID 32699268)
- 2-(4-morpholinyl)-8-phenyl-4H-1-benzopyran-4-one inhibits the reaction [Acrolein results in increased expression of CLDN5 mRNA] (PMID 20525806)
- [Acrolein co-treated with methacrylaldehyde co-treated with alpha-pinene co-treated with Ozone] results in decreased expression of and results in increased oxidation of CLDND1 mRNA (PMID 32699268)
- [Air Pollutants results in increased abundance of [Acrolein co-treated with methacrylaldehyde co-treated with alpha-pinene co-treated with Ozone]] which results in decreased expression of and results in increased oxidation of CLDND1 mRNA (PMID 32699268)
- [Acrolein co-treated with methacrylaldehyde co-treated with alpha-pinene co-treated with Ozone] results in increased oxidation of CLIP1 mRNA (PMID 32699268)
- [Acrolein co-treated with methacrylaldehyde co-treated with Ozone] results in decreased expression of CLIP1 mRNA (PMID 32845096)
- [Air Pollutants results in increased abundance of [Acrolein co-treated with methacrylaldehyde co-treated with alpha-pinene co-treated with Ozone]] which results in increased oxidation of CLIP1 mRNA (PMID 32699268)
- [Acrolein co-treated with methacrylaldehyde co-treated with alpha-pinene co-treated with Ozone] results in increased oxidation of CLIP4 mRNA (PMID 32699268)
- [Air Pollutants results in increased abundance of [Acrolein co-treated with methacrylaldehyde co-treated with alpha-pinene co-treated with Ozone]] which results in increased oxidation of CLIP4 mRNA (PMID 32699268)
- [Acrolein co-treated with methacrylaldehyde co-treated with alpha-pinene co-treated with Ozone] results in decreased expression of and results in increased oxidation of CLK1 mRNA (PMID 32699268)
- [Air Pollutants results in increased abundance of [Acrolein co-treated with methacrylaldehyde co-treated with alpha-pinene co-treated with Ozone]] which results in decreased expression of and results in increased oxidation of CLK1 mRNA (PMID 32699268)
- [Acrolein co-treated with methacrylaldehyde co-treated with alpha-pinene co-treated with Ozone] results in increased oxidation of CLK4 mRNA (PMID 32699268)
- [Air Pollutants results in increased abundance of [Acrolein co-treated with methacrylaldehyde co-treated with alpha-pinene co-treated with Ozone]] which results in increased oxidation of CLK4 mRNA (PMID 32699268)
- [Acrolein co-treated with methacrylaldehyde co-treated with alpha-pinene co-treated with Ozone] results in increased oxidation of CLMP mRNA (PMID 32699268)
- [Air Pollutants results in increased abundance of [Acrolein co-treated with methacrylaldehyde co-treated with alpha-pinene co-treated with Ozone]] which results in increased oxidation of CLMP mRNA (PMID 32699268)
- [Acrolein co-treated with methacrylaldehyde co-treated with alpha-pinene co-treated with Ozone] results in increased expression of and results in increased oxidation of CLN3 mRNA (PMID 32699268)
- [Air Pollutants results in increased abundance of [Acrolein co-treated with methacrylaldehyde co-treated with alpha-pinene co-treated with Ozone]] which results in increased expression of and results in increased oxidation of CLN3 mRNA (PMID 32699268)
- [Acrolein co-treated with methacrylaldehyde co-treated with alpha-pinene co-treated with Ozone] results in increased expression of CLOCK mRNA (PMID 32699268)
- [Air Pollutants results in increased abundance of [Acrolein co-treated with methacrylaldehyde co-treated with alpha-pinene co-treated with Ozone]] which results in increased expression of CLOCK mRNA (PMID 32699268)
- [Acrolein co-treated with methacrylaldehyde co-treated with alpha-pinene co-treated with Ozone] results in increased oxidation of CLPB mRNA (PMID 32699268)
- [Air Pollutants results in increased abundance of [Acrolein co-treated with methacrylaldehyde co-treated with alpha-pinene co-treated with Ozone]] which results in increased oxidation of CLPB mRNA (PMID 32699268)
- [Acrolein co-treated with methacrylaldehyde co-treated with alpha-pinene co-treated with Ozone] results in increased oxidation of CLPP mRNA (PMID 32699268)
- [Air Pollutants results in increased abundance of [Acrolein co-treated with methacrylaldehyde co-treated with alpha-pinene co-treated with Ozone]] which results in increased oxidation of CLPP mRNA (PMID 32699268)
- [Acrolein co-treated with methacrylaldehyde co-treated with alpha-pinene co-treated with Ozone] results in increased oxidation of CLPTM1 mRNA (PMID 32699268)
- [Air Pollutants results in increased abundance of [Acrolein co-treated with methacrylaldehyde co-treated with alpha-pinene co-treated with Ozone]] which results in increased oxidation of CLPTM1 mRNA (PMID 32699268)
- [Acrolein co-treated with methacrylaldehyde co-treated with alpha-pinene co-treated with Ozone] results in decreased expression of CLTCL1 mRNA (PMID 32699268)
- [Air Pollutants results in increased abundance of [Acrolein co-treated with methacrylaldehyde co-treated with alpha-pinene co-treated with Ozone]] which results in decreased expression of CLTCL1 mRNA (PMID 32699268)
- [Acrolein co-treated with methacrylaldehyde co-treated with alpha-pinene co-treated with Ozone] results in decreased expression of CLUH mRNA (PMID 32699268)
- [Air Pollutants results in increased abundance of [Acrolein co-treated with methacrylaldehyde co-treated with alpha-pinene co-treated with Ozone]] which results in decreased expression of CLUH mRNA (PMID 32699268)
- [Acrolein co-treated with methacrylaldehyde co-treated with Ozone] results in increased expression of CNOT3 mRNA (PMID 32845096)
- [Acrolein co-treated with methacrylaldehyde co-treated with alpha-pinene co-treated with Ozone] results in increased oxidation of CNOT8 mRNA (PMID 32699268)
- [Air Pollutants results in increased abundance of [Acrolein co-treated with methacrylaldehyde co-treated with alpha-pinene co-treated with Ozone]] which results in increased oxidation of CNOT8 mRNA (PMID 32699268)
- [Acrolein co-treated with methacrylaldehyde co-treated with alpha-pinene co-treated with Ozone] results in increased oxidation of CNP mRNA (PMID 32699268)
- [Air Pollutants results in increased abundance of [Acrolein co-treated with methacrylaldehyde co-treated with alpha-pinene co-treated with Ozone]] which results in increased oxidation of CNP mRNA (PMID 32699268)
- [Acrolein co-treated with methacrylaldehyde co-treated with alpha-pinene co-treated with Ozone] results in increased oxidation of CNTNAP1 mRNA (PMID 32699268)
- [Air Pollutants results in increased abundance of [Acrolein co-treated with methacrylaldehyde co-treated with alpha-pinene co-treated with Ozone]] which results in increased oxidation of CNTNAP1 mRNA (PMID 32699268)
- [Acrolein co-treated with methacrylaldehyde co-treated with alpha-pinene co-treated with Ozone] results in increased expression of CNTRL mRNA (PMID 32699268)
- [Acrolein co-treated with methacrylaldehyde co-treated with Ozone] results in increased expression of CNTRL mRNA (PMID 32845096)
- [Air Pollutants results in increased abundance of [Acrolein co-treated with methacrylaldehyde co-treated with alpha-pinene co-treated with Ozone]] which results in increased expression of CNTRL mRNA (PMID 32699268)
- [Acrolein co-treated with methacrylaldehyde co-treated with alpha-pinene co-treated with Ozone] results in increased oxidation of COG2 mRNA (PMID 32699268)
- [Air Pollutants results in increased abundance of [Acrolein co-treated with methacrylaldehyde co-treated with alpha-pinene co-treated with Ozone]] which results in increased oxidation of COG2 mRNA (PMID 32699268)
- [Acrolein co-treated with methacrylaldehyde co-treated with alpha-pinene co-treated with Ozone] results in decreased expression of COG4 mRNA (PMID 32699268)
- [Acrolein co-treated with methacrylaldehyde co-treated with Ozone] results in increased oxidation of COG4 mRNA (PMID 32845096)
- [Air Pollutants results in increased abundance of [Acrolein co-treated with methacrylaldehyde co-treated with alpha-pinene co-treated with Ozone]] which results in decreased expression of COG4 mRNA (PMID 32699268)
- [Acrolein co-treated with methacrylaldehyde co-treated with alpha-pinene co-treated with Ozone] results in decreased expression of and results in increased oxidation of COL12A1 mRNA (PMID 32699268)
- [Air Pollutants results in increased abundance of [Acrolein co-treated with methacrylaldehyde co-treated with alpha-pinene co-treated with Ozone]] which results in decreased expression of and results in increased oxidation of COL12A1 mRNA (PMID 32699268)
- [Acrolein co-treated with methacrylaldehyde co-treated with alpha-pinene co-treated with Ozone] results in decreased expression of and results in increased oxidation of COL17A1 mRNA (PMID 32699268)
- [Air Pollutants results in increased abundance of [Acrolein co-treated with methacrylaldehyde co-treated with alpha-pinene co-treated with Ozone]] which results in decreased expression of and results in increased oxidation of COL17A1 mRNA (PMID 32699268)
- [Acrolein co-treated with methacrylaldehyde co-treated with alpha-pinene co-treated with Ozone] results in increased expression of COL1A1 mRNA (PMID 32699268)
- [Acrolein co-treated with methacrylaldehyde co-treated with Ozone] results in increased expression of COL1A1 mRNA (PMID 32845096)
- [Air Pollutants results in increased abundance of [Acrolein co-treated with methacrylaldehyde co-treated with alpha-pinene co-treated with Ozone]] which results in increased expression of COL1A1 mRNA (PMID 32699268)
- [Acrolein co-treated with methacrylaldehyde co-treated with Ozone] results in increased expression of COL4A5 mRNA (PMID 32845096)
- [Acrolein co-treated with methacrylaldehyde co-treated with alpha-pinene co-treated with Ozone] affects the expression of and affects the oxidation of COL4A6 mRNA (PMID 32699268)
- [Acrolein co-treated with methacrylaldehyde co-treated with Ozone] results in increased oxidation of COL4A6 mRNA (PMID 32845096)
- [Air Pollutants results in increased abundance of [Acrolein co-treated with methacrylaldehyde co-treated with alpha-pinene co-treated with Ozone]] which affects the expression of and affects the oxidation of COL4A6 mRNA (PMID 32699268)
- [Acrolein co-treated with methacrylaldehyde co-treated with alpha-pinene co-treated with Ozone] results in decreased expression of COL5A2 mRNA (PMID 32699268)
- [Air Pollutants results in increased abundance of [Acrolein co-treated with methacrylaldehyde co-treated with alpha-pinene co-treated with Ozone]] which results in decreased expression of COL5A2 mRNA (PMID 32699268)
- [Acrolein co-treated with methacrylaldehyde co-treated with alpha-pinene co-treated with Ozone] results in increased oxidation of COPA mRNA (PMID 32699268)
- [Air Pollutants results in increased abundance of [Acrolein co-treated with methacrylaldehyde co-treated with alpha-pinene co-treated with Ozone]] which results in increased oxidation of COPA mRNA (PMID 32699268)
- [Acrolein co-treated with methacrylaldehyde co-treated with alpha-pinene co-treated with Ozone] results in increased oxidation of COPG2 mRNA (PMID 32699268)
- [Air Pollutants results in increased abundance of [Acrolein co-treated with methacrylaldehyde co-treated with alpha-pinene co-treated with Ozone]] which results in increased oxidation of COPG2 mRNA (PMID 32699268)
- [Acrolein co-treated with methacrylaldehyde co-treated with alpha-pinene co-treated with Ozone] results in increased oxidation of COPS4 mRNA (PMID 32699268)
- [Air Pollutants results in increased abundance of [Acrolein co-treated with methacrylaldehyde co-treated with alpha-pinene co-treated with Ozone]] which results in increased oxidation of COPS4 mRNA (PMID 32699268)
- [Acrolein co-treated with methacrylaldehyde co-treated with alpha-pinene co-treated with Ozone] results in increased oxidation of COPZ1 mRNA (PMID 32699268)
- [Air Pollutants results in increased abundance of [Acrolein co-treated with methacrylaldehyde co-treated with alpha-pinene co-treated with Ozone]] which results in increased oxidation of COPZ1 mRNA (PMID 32699268)
- [Acrolein co-treated with methacrylaldehyde co-treated with alpha-pinene co-treated with Ozone] results in increased expression of CORO1C mRNA (PMID 32699268)
- [Air Pollutants results in increased abundance of [Acrolein co-treated with methacrylaldehyde co-treated with alpha-pinene co-treated with Ozone]] which results in increased expression of CORO1C mRNA (PMID 32699268)
- [Acrolein co-treated with methacrylaldehyde co-treated with alpha-pinene co-treated with Ozone] results in increased expression of CORO7 mRNA (PMID 32699268)
- [Air Pollutants results in increased abundance of [Acrolein co-treated with methacrylaldehyde co-treated with alpha-pinene co-treated with Ozone]] which results in increased expression of CORO7 mRNA (PMID 32699268)
- [Acrolein co-treated with methacrylaldehyde co-treated with alpha-pinene co-treated with Ozone] results in increased oxidation of COX7B mRNA (PMID 32699268)
- [Air Pollutants results in increased abundance of [Acrolein co-treated with methacrylaldehyde co-treated with alpha-pinene co-treated with Ozone]] which results in increased oxidation of COX7B mRNA (PMID 32699268)
- [Acrolein co-treated with methacrylaldehyde co-treated with alpha-pinene co-treated with Ozone] results in increased oxidation of CPEB4 mRNA (PMID 32699268)
- [Air Pollutants results in increased abundance of [Acrolein co-treated with methacrylaldehyde co-treated with alpha-pinene co-treated with Ozone]] which results in increased oxidation of CPEB4 mRNA (PMID 32699268)
- [Acrolein co-treated with methacrylaldehyde co-treated with alpha-pinene co-treated with Ozone] results in decreased expression of CPLANE1 mRNA (PMID 32699268)
- [Air Pollutants results in increased abundance of [Acrolein co-treated with methacrylaldehyde co-treated with alpha-pinene co-treated with Ozone]] which results in decreased expression of CPLANE1 mRNA (PMID 32699268)
- [Acrolein co-treated with methacrylaldehyde co-treated with alpha-pinene co-treated with Ozone] results in increased oxidation of CPS1 mRNA (PMID 32699268)
- [Air Pollutants results in increased abundance of [Acrolein co-treated with methacrylaldehyde co-treated with alpha-pinene co-treated with Ozone]] which results in increased oxidation of CPS1 mRNA (PMID 32699268)
- [Acrolein co-treated with methacrylaldehyde co-treated with alpha-pinene co-treated with Ozone] results in decreased expression of CPT1B mRNA (PMID 32699268)
- [Air Pollutants results in increased abundance of [Acrolein co-treated with methacrylaldehyde co-treated with alpha-pinene co-treated with Ozone]] which results in decreased expression of CPT1B mRNA (PMID 32699268)
- [Acrolein co-treated with methacrylaldehyde co-treated with alpha-pinene co-treated with Ozone] results in increased oxidation of CRACD mRNA (PMID 32699268)
- [Air Pollutants results in increased abundance of [Acrolein co-treated with methacrylaldehyde co-treated with alpha-pinene co-treated with Ozone]] which results in increased oxidation of CRACD mRNA (PMID 32699268)
- [Acrolein co-treated with methacrylaldehyde co-treated with Ozone] results in increased expression of CRAMP1 mRNA (PMID 32845096)
- [Acrolein co-treated with methacrylaldehyde co-treated with alpha-pinene co-treated with Ozone] results in increased oxidation of CREB1 mRNA (PMID 32699268)
- [Air Pollutants results in increased abundance of [Acrolein co-treated with methacrylaldehyde co-treated with alpha-pinene co-treated with Ozone]] which results in increased oxidation of CREB1 mRNA (PMID 32699268)
- [Acrolein co-treated with methacrylaldehyde co-treated with alpha-pinene co-treated with Ozone] results in increased expression of CRELD2 mRNA (PMID 32699268)
- [Acrolein co-treated with methacrylaldehyde co-treated with Ozone] results in increased expression of CRELD2 mRNA (PMID 32845096)
- [Air Pollutants results in increased abundance of [Acrolein co-treated with methacrylaldehyde co-treated with alpha-pinene co-treated with Ozone]] which results in increased expression of CRELD2 mRNA (PMID 32699268)
- [Acrolein co-treated with methacrylaldehyde co-treated with Ozone] results in increased expression of CRKL mRNA (PMID 32845096)
- [Acrolein co-treated with methacrylaldehyde co-treated with alpha-pinene co-treated with Ozone] results in increased oxidation of CRLS1 mRNA (PMID 32699268)
- [Air Pollutants results in increased abundance of [Acrolein co-treated with methacrylaldehyde co-treated with alpha-pinene co-treated with Ozone]] which results in increased oxidation of CRLS1 mRNA (PMID 32699268)
- [Acrolein co-treated with methacrylaldehyde co-treated with alpha-pinene co-treated with Ozone] results in increased expression of CRY1 mRNA (PMID 32699268)
- [Air Pollutants results in increased abundance of [Acrolein co-treated with methacrylaldehyde co-treated with alpha-pinene co-treated with Ozone]] which results in increased expression of CRY1 mRNA (PMID 32699268)
- [Acrolein co-treated with methacrylaldehyde co-treated with Ozone] results in increased oxidation of CS mRNA (PMID 32845096)
- [Acrolein co-treated with methacrylaldehyde co-treated with alpha-pinene co-treated with Ozone] results in increased expression of CSNK1G3 mRNA (PMID 32699268)
- [Air Pollutants results in increased abundance of [Acrolein co-treated with methacrylaldehyde co-treated with alpha-pinene co-treated with Ozone]] which results in increased expression of CSNK1G3 mRNA (PMID 32699268)
- [Acrolein co-treated with methacrylaldehyde co-treated with alpha-pinene co-treated with Ozone] results in increased oxidation of CSNK2A1 mRNA (PMID 32699268)
- [Air Pollutants results in increased abundance of [Acrolein co-treated with methacrylaldehyde co-treated with alpha-pinene co-treated with Ozone]] which results in increased oxidation of CSNK2A1 mRNA (PMID 32699268)
- [Acrolein co-treated with methacrylaldehyde co-treated with alpha-pinene co-treated with Ozone] results in decreased expression of and results in increased oxidation of CSRNP1 mRNA (PMID 32699268)
- [Acrolein co-treated with methacrylaldehyde co-treated with Ozone] results in increased oxidation of CSRNP1 mRNA (PMID 32845096)
- [Air Pollutants results in increased abundance of [Acrolein co-treated with methacrylaldehyde co-treated with alpha-pinene co-treated with Ozone]] which results in decreased expression of and results in increased oxidation of CSRNP1 mRNA (PMID 32699268)
- [Acrolein co-treated with methacrylaldehyde co-treated with alpha-pinene co-treated with Ozone] results in decreased expression of CSRP1 mRNA (PMID 32699268)
- [Air Pollutants results in increased abundance of [Acrolein co-treated with methacrylaldehyde co-treated with alpha-pinene co-treated with Ozone]] which results in decreased expression of CSRP1 mRNA (PMID 32699268)
- [Acrolein co-treated with methacrylaldehyde co-treated with alpha-pinene co-treated with Ozone] results in increased oxidation of CSTF1 mRNA (PMID 32699268)
- [Air Pollutants results in increased abundance of [Acrolein co-treated with methacrylaldehyde co-treated with alpha-pinene co-treated with Ozone]] which results in increased oxidation of CSTF1 mRNA (PMID 32699268)
- [Acrolein co-treated with methacrylaldehyde co-treated with alpha-pinene co-treated with Ozone] results in increased oxidation of CSTPP1 mRNA (PMID 32699268)
- [Air Pollutants results in increased abundance of [Acrolein co-treated with methacrylaldehyde co-treated with alpha-pinene co-treated with Ozone]] which results in increased oxidation of CSTPP1 mRNA (PMID 32699268)
- [Acrolein co-treated with methacrylaldehyde co-treated with alpha-pinene co-treated with Ozone] results in increased oxidation of CTBP1 mRNA (PMID 32699268)
- [Acrolein co-treated with methacrylaldehyde co-treated with Ozone] results in increased oxidation of CTBP1 mRNA (PMID 32845096)
- [Air Pollutants results in increased abundance of [Acrolein co-treated with methacrylaldehyde co-treated with alpha-pinene co-treated with Ozone]] which results in increased oxidation of CTBP1 mRNA (PMID 32699268)
- [Acrolein co-treated with methacrylaldehyde co-treated with alpha-pinene co-treated with Ozone] results in decreased expression of CTC1 mRNA (PMID 32699268)
- [Air Pollutants results in increased abundance of [Acrolein co-treated with methacrylaldehyde co-treated with alpha-pinene co-treated with Ozone]] which results in decreased expression of CTC1 mRNA (PMID 32699268)
- [Acrolein co-treated with methacrylaldehyde co-treated with alpha-pinene co-treated with Ozone] results in decreased expression of CTCF mRNA (PMID 32699268)
- [Air Pollutants results in increased abundance of [Acrolein co-treated with methacrylaldehyde co-treated with alpha-pinene co-treated with Ozone]] which results in decreased expression of CTCF mRNA (PMID 32699268)
- [Acrolein co-treated with methacrylaldehyde co-treated with alpha-pinene co-treated with Ozone] results in increased oxidation of CTDSP1 mRNA (PMID 32699268)
- [Air Pollutants results in increased abundance of [Acrolein co-treated with methacrylaldehyde co-treated with alpha-pinene co-treated with Ozone]] which results in increased oxidation of CTDSP1 mRNA (PMID 32699268)
- [Acrolein co-treated with methacrylaldehyde co-treated with Ozone] results in increased oxidation of CTDSP2 mRNA (PMID 32845096)
- [Acrolein co-treated with methacrylaldehyde co-treated with alpha-pinene co-treated with Ozone] results in increased expression of and results in increased oxidation of CTNNA1 mRNA (PMID 32699268)
- [Acrolein co-treated with methacrylaldehyde co-treated with Ozone] results in increased expression of CTNNA1 mRNA (PMID 32845096)
- [Air Pollutants results in increased abundance of [Acrolein co-treated with methacrylaldehyde co-treated with alpha-pinene co-treated with Ozone]] which results in increased expression of and results in increased oxidation of CTNNA1 mRNA (PMID 32699268)
- [Acrolein co-treated with methacrylaldehyde co-treated with alpha-pinene co-treated with Ozone] results in increased oxidation of CTNNAL1 mRNA (PMID 32699268)
- [Air Pollutants results in increased abundance of [Acrolein co-treated with methacrylaldehyde co-treated with alpha-pinene co-treated with Ozone]] which results in increased oxidation of CTNNAL1 mRNA (PMID 32699268)
- [Acrolein co-treated with methacrylaldehyde co-treated with alpha-pinene co-treated with Ozone] affects the expression of and affects the oxidation of CTNNB1 mRNA (PMID 32699268)
- [Acrolein co-treated with methacrylaldehyde co-treated with Ozone] results in increased oxidation of CTNNB1 mRNA (PMID 32845096)
- [Air Pollutants results in increased abundance of [Acrolein co-treated with methacrylaldehyde co-treated with alpha-pinene co-treated with Ozone]] which affects the expression of and affects the oxidation of CTNNB1 mRNA (PMID 32699268)
- [Acrolein co-treated with methacrylaldehyde co-treated with alpha-pinene co-treated with Ozone] results in increased expression of and results in increased oxidation of CTNND1 mRNA (PMID 32699268)
- [Air Pollutants results in increased abundance of [Acrolein co-treated with methacrylaldehyde co-treated with alpha-pinene co-treated with Ozone]] which results in increased expression of and results in increased oxidation of CTNND1 mRNA (PMID 32699268)
- [Acrolein co-treated with methacrylaldehyde co-treated with alpha-pinene co-treated with Ozone] results in decreased expression of and results in increased oxidation of CTPS1 mRNA (PMID 32699268)
- [Air Pollutants results in increased abundance of [Acrolein co-treated with methacrylaldehyde co-treated with alpha-pinene co-treated with Ozone]] which results in decreased expression of and results in increased oxidation of CTPS1 mRNA (PMID 32699268)
- 3-methyladenine inhibits the reaction [Acrolein results in increased expression of CTSB protein] (PMID 29902662)
- [Acrolein co-treated with methacrylaldehyde co-treated with alpha-pinene co-treated with Ozone] results in increased oxidation of CTSD mRNA (PMID 32699268)
- [Air Pollutants results in increased abundance of [Acrolein co-treated with methacrylaldehyde co-treated with alpha-pinene co-treated with Ozone]] which results in increased oxidation of CTSD mRNA (PMID 32699268)
- [Acrolein co-treated with methacrylaldehyde co-treated with alpha-pinene co-treated with Ozone] results in increased expression of CUEDC1 mRNA (PMID 32699268)
- [Acrolein co-treated with methacrylaldehyde co-treated with Ozone] results in increased expression of CUEDC1 mRNA (PMID 32845096)
- [Air Pollutants results in increased abundance of [Acrolein co-treated with methacrylaldehyde co-treated with alpha-pinene co-treated with Ozone]] which results in increased expression of CUEDC1 mRNA (PMID 32699268)
- [Acrolein co-treated with methacrylaldehyde co-treated with Ozone] results in increased oxidation of CUL1 mRNA (PMID 32845096)
- [Acrolein co-treated with methacrylaldehyde co-treated with alpha-pinene co-treated with Ozone] results in increased oxidation of CUL3 mRNA (PMID 32699268)
- [Air Pollutants results in increased abundance of [Acrolein co-treated with methacrylaldehyde co-treated with alpha-pinene co-treated with Ozone]] which results in increased oxidation of CUL3 mRNA (PMID 32699268)
- [Acrolein co-treated with methacrylaldehyde co-treated with alpha-pinene co-treated with Ozone] results in decreased expression of CUL4A mRNA (PMID 32699268)
- [Acrolein co-treated with methacrylaldehyde co-treated with Ozone] results in decreased expression of CUL4A mRNA (PMID 32845096)
- [Air Pollutants results in increased abundance of [Acrolein co-treated with methacrylaldehyde co-treated with alpha-pinene co-treated with Ozone]] which results in decreased expression of CUL4A mRNA (PMID 32699268)
- [Acrolein co-treated with methacrylaldehyde co-treated with alpha-pinene co-treated with Ozone] results in increased oxidation of CUX1 mRNA (PMID 32699268)
- [Air Pollutants results in increased abundance of [Acrolein co-treated with methacrylaldehyde co-treated with alpha-pinene co-treated with Ozone]] which results in increased oxidation of CUX1 mRNA (PMID 32699268)
- [Acrolein co-treated with Formaldehyde co-treated with Ozone] results in increased expression of CXCL8 protein (PMID 16860297)
- Acrolein inhibits the reaction [TNF protein results in increased expression of CXCL8 mRNA] (PMID 15650393)
- Acrolein inhibits the reaction [TNF protein results in increased expression of CXCL8 protein] (PMID 15650393)
- Phenylbutyrates inhibits the reaction [Acrolein results in increased expression of CXCL8 mRNA] (PMID 18951912)
- SB 203580 inhibits the reaction [Acrolein results in increased secretion of CXCL8 protein] (PMID 11504702)
- [Acrolein co-treated with methacrylaldehyde co-treated with alpha-pinene co-treated with Ozone] results in increased oxidation of CXXC1 mRNA (PMID 32699268)
- [Air Pollutants results in increased abundance of [Acrolein co-treated with methacrylaldehyde co-treated with alpha-pinene co-treated with Ozone]] which results in increased oxidation of CXXC1 mRNA (PMID 32699268)
- [Acrolein co-treated with methacrylaldehyde co-treated with alpha-pinene co-treated with Ozone] results in decreased expression of CYB561D1 mRNA (PMID 32699268)
- [Air Pollutants results in increased abundance of [Acrolein co-treated with methacrylaldehyde co-treated with alpha-pinene co-treated with Ozone]] which results in decreased expression of CYB561D1 mRNA (PMID 32699268)
- [Acrolein co-treated with methacrylaldehyde co-treated with alpha-pinene co-treated with Ozone] results in increased expression of CYB5B mRNA (PMID 32699268)
- [Air Pollutants results in increased abundance of [Acrolein co-treated with methacrylaldehyde co-treated with alpha-pinene co-treated with Ozone]] which results in increased expression of CYB5B mRNA (PMID 32699268)
- [Acrolein co-treated with methacrylaldehyde co-treated with alpha-pinene co-treated with Ozone] results in increased oxidation of CYB5D1 mRNA (PMID 32699268)
- [Air Pollutants results in increased abundance of [Acrolein co-treated with methacrylaldehyde co-treated with alpha-pinene co-treated with Ozone]] which results in increased oxidation of CYB5D1 mRNA (PMID 32699268)
- [Acrolein co-treated with methacrylaldehyde co-treated with Ozone] results in increased oxidation of CYCS mRNA (PMID 32845096)
- [Acrolein co-treated with methacrylaldehyde co-treated with alpha-pinene co-treated with Ozone] results in increased oxidation of CYP1A1 mRNA (PMID 32699268)
- [Air Pollutants results in increased abundance of [Acrolein co-treated with methacrylaldehyde co-treated with alpha-pinene co-treated with Ozone]] which results in increased oxidation of CYP1A1 mRNA (PMID 32699268)
- [CYP2C19 protein results in increased hydroxylation of Cyclophosphamide] which results in increased chemical synthesis of Acrolein (PMID 30500380)
- [CYP3A4 protein results in increased hydroxylation of Cyclophosphamide] which results in increased chemical synthesis of Acrolein (PMID 30500380)
